NFKBIA: pathway-derived functional interactions
Reactome functional interaction network. Organism: Homo sapiens.

NFKBIA inhibits (-) and is acted on by [activation, expression control, inhibition, same complex, shared input] NFKB1, RELA.
NFKBIA is acted on by [activation, catalysis, same complex, shared input] BTRC.
NFKBIA is acted on by [activation, catalysis] CHUK, IKBKB, IKBKG, TRAF6.
NFKBIA is acted on by [activation, same reaction] TNF.
NFKBIA is acted on by [activation] AURKA, C4BPA, ERC1, GNA11, GNAQ, IL12B, IL12RB1, IL23A, IL23R, JAK2, LCK, LPAR1, LPAR2, LPAR3, MAPK1, MAPK14, MAPK3, PRKCA, PRKCB, PRKCD, PTK2, RAN, SRC, SYK, TNFRSF1A, TRAF1, TRAF2, TYK2, XPO1.
NFKBIA is acted on by [catalysis, same complex, shared input] CUL1, FBXW11, RBX1, SKP1.
NFKBIA is acted on by [catalysis, shared input] SUMO1, UBE2I.
NFKBIA is acted on by [catalysis] ADRM1, IRAK1, NGF, NGFR, PSMA1, PSMA2, PSMA3, PSMA4, PSMA5, PSMA6, PSMA7, PSMB1, PSMB2, PSMB3, PSMB4, PSMB5, PSMB6, PSMB7, PSMC1, PSMC2, PSMC3, PSMC4, PSMC5, PSMC6, PSMD1, PSMD11, PSMD12, PSMD13, PSMD14, PSMD2, PSMD3, PSMD6, PSMD7, PSMD8, SEM1, SQSTM1.
NFKBIA is acted on by [expression control, same complex] REL.
NFKBIA is acted on by [expression control] ATF3, BATF, CEBPB, CTCF, EP300, ESRRA, HNF4A, HNF4G, JUND, MYC, NR3C1, PAX5, PPARA, RXRA, SIN3A, SREBF1, SREBF2, TAF1, TCF12, TCF7L2.
NFKBIA is functionally linked, without direction, to [activation, inhibition] CD40, CD40LG.
NFKBIA is functionally linked, without direction, to [same complex, shared input] ARRB2, HDAC1, HDAC3, NFKB2, PIK3R1, RPS27A, UBA52, UBB, UBC.
NFKBIA is functionally linked, without direction, to [same complex] USP11.
NFKBIA is functionally linked, without direction, to [same reaction] IL1B, STAT3.
NFKBIA is functionally linked, without direction, to [shared input] PIK3CA, UBE2D1, UBE2D2.
NFKBIA is inhibited by (-) [inhibition] NKIRAS1, NKIRAS2, PAWR, PRKCZ, TDP2.